Relations of Homo sapiens IGKC in Comparative Toxicogenomics Database, through Pathway Commons
This database curates links between chemicals and genes. Its gene-to-gene pairs are inferred by rule, often only because both genes are linked to the same chemical, so the cited papers may not show a direct effect.

IGKC has its state changed by ABCC1 [PMID 12018890, 23052202, 26598702]; AQP9 [PMID 15336539, 16968895, 19100828, 23563754, 25953102, 26598702]; CSF3 [PMID 22940758, 26598702]; SLC2A1 [PMID 17064664, 26598702].
IGKC is affected by 17beta-estradiol [PMID 20660070]; Arsenic Trioxide [PMID 26598702]; CGP 52608 [PMID 28238834]; Delta(9)-tetrahydrocannabinol [PMID 32103029]; Rosiglitazone [PMID 19556978]; Vincristine [PMID 23649840]; cadmium atom [PMID 24376830]; ethyl methanesulfonate [PMID 23649840]; ibuprofen [PMID 17070997]; methcathinone [PMID 22303338]; methyl methanesulfonate [PMID 23649840]; progesterone [PMID 17404688, 19690047, 20660070]; rotenone [PMID 33512557]; valproic acid [PMID 29154799].
IGKC is in a complex with RORA.